# Fibroblast growth factor 2 (FGF2, UniProt P09038)

Organism: Homo sapiens

## Function
Acts as a ligand for FGFR1, FGFR2, FGFR3 and FGFR4 (PubMed:8663044). Also acts as an integrin ligand which is required for FGF2 signaling (PubMed:28302677). Binds to integrin ITGAV:ITGB3 (PubMed:28302677). Plays an important role in the regulation of cell survival, cell division, cell differentiation and cell migration (PubMed:8663044, PubMed:28302677). Functions as a potent mitogen in vitro (PubMed:3732516, PubMed:3964259). Can induce angiogenesis (PubMed:23469107, PubMed:28302677).

## Reactions it takes part in
hypoxia-inducible factor-1α => Fibroblast growth factor 2